Regulon: LutR regulon
Organism: Bacillus amyloliquefaciens FZB42
Source: RegPrecise 3
Regulator type: Transcription factor
Regulation mode: repressor
Size: 5 genes in 3 operons
Method: comparative genomics reconstruction; positions are relative to the first gene's start codon
Biological process: Lactate utilization
Effector: L-lactate
Regulator family: GntR/Others
Regulator locus tag: RBAM_031490
Regulog: LutR - Bacillales

Regulated operons:
Operon lutR
  Site: AAGGTCATCTGATGACCGG at -157 (score 6.3)
  lutR (RBAM_031490): Transcriptional regulator of L-lactate utilization, GntR family
Operon lutA-lutB-lutC
  Site: CAGGTCATCAGATGACCAG at -51 (score 6.4)
  lutA (RBAM_031470): Predicted L-lactate dehydrogenase, Fe-S oxidoreductase subunit
  lutB (RBAM_031460): Predicted L-lactate dehydrogenase, Iron-sulfur cluster-binding subunit
  lutC (RBAM_031450): Predicted L-lactate dehydrogenase, hypothetical protein subunit
Operon lutP
  Site: CCGGTCATCAGATGACCTT at -67 (score 6.4)
  lutP (RBAM_031500): L-lactate permease
